# Jmjd6, jumonji domain containing 6 (Mus musculus)

Lipid-related gene in the LIPID MAPS Proteome Database (LMP005684). Gene ID 107817. UniProt Q9ERI5.

Synonyms: 5730436I23Rik; D11Ertd195e; PSR; PtdSerR; Ptdsr; mKIAA0585
Alternate names: bifunctional arginine demethylase and lysyl-hydroxylase JMJD6; lysyl-hydroxylase JMJD6; phosphatidylserine receptor; jmjC domain-containing protein 6; histone arginine demethylase JMJD6; peptide-lysine 5-dioxygenase JMJD6; jumonji domain-containing protein 6; apoptotic cell clearance receptor PtdSerR
Map Location: 11 E2 11 81.49 cM
EC Number: 1.14.11.-
Summary: This gene encodes a nuclear protein with a JmjC domain. JmjC domain-containing proteins are predicted to function as protein hydroxylases or histone demethylases. This protein functions in differentiation of multiple tissues during development, and in anti-inflammatory cytokine signaling. It was first identified as a putative phosphatidylserine receptor involved in phagocytosis of apoptotic cells; however, subsequent studies have indicated that this protein does not directly function in the clearance of apoptotic cells, and questioned whether it is a true phosphatidylserine receptor. [provided by RefSeq, Jul 2008]
Cofactor: Name=Fe(2+); Xref=ChEBI:CHEBI:29033; Evidence={ECO:0000250}; Note=Binds 1 Fe(2+) ion per subunit. {ECO:0000250};
Disruption Phenotype: Mice display perinatal lethality, growth retardation, severe anemia and a delay in terminal differentiation of the kidney, intestine, liver and lungs during embryogenesis. Moreover, eye development can be severely disturbed, ranging from defects in retinal differentiation to complete unilateral or bilateral absence of eyes. According to PubMed:14645847, mice are defective in removing apoptotic cells, especially in the lung and brain, in which dead cells accumulate, causing abnormal development and leading to neonatal lethality. According to PubMed:14715629, mice lacking Jmjd6 display a reduced number of macrophages and apoptotic cells in fetal liver. In contrast, according to PubMed:15345036, mice show a normal engulfment of apoptotic cells. The contradictory results concerning apoptosis and macrophage function may be explained by the fact that the protein plays a key role in hematopoietic differentiation. {ECO:0000269 PubMed:14645847, ECO:0000269 PubMed:14715629, ECO:0000269 PubMed:15345036}.
Function: Dioxygenase that can both act as a histone arginine demethylase and a lysyl-hydroxylase. Acts as a lysyl-hydroxylase that catalyzes 5-hydroxylation on specific lysine residues of target proteins such as U2AF2/U2AF65 and LUC7L2. Acts as a regulator of RNA splicing by mediating 5-hydroxylation of U2AF2/U2AF65, affecting the pre-mRNA splicing activity of U2AF2/U2AF65. In addition to peptidyl-lysine 5-dioxygenase activity, may act as an RNA hydroxylase, as suggested by its ability to bind single strand RNA. Also acts as an arginine demethylase which demethylates histone H3 at 'Arg-2' (H3R2me) and histone H4 at 'Arg-3' (H4R3me), thereby playing a role in histone code. However, histone arginine demethylation may not constitute the primary activity in vivo. Has no histone lysine demethylase activity. Required for differentiation of multiple organs during embryogenesis. Acts as a key regulator of hematopoietic differentiation: required for angiogenic sprouting by regulating the pre-mRNA splicing activity of U2AF2/U2AF65. Seems to be necessary for the regulation of macrophage cytokine responses (By similarity). {ECO:0000250}.
Similarity: Belongs to the JMJD6 family. {ECO:0000305}.
Similarity: Contains 1 JmjC domain. {ECO:0000255 PROSITE- ProRule:PRU00538}.
Subcellular Location: Nucleus, nucleoplasm {ECO:0000269 PubMed:14729065}. Nucleus, nucleolus {ECO:0000250}. Note=Mainly found throughout the nucleoplasm outside of regions containing heterochromatic DNA, with some localization in nucleolus. During mitosis, excluded from the nucleus and reappears in the telophase of the cell cycle (By similarity). {ECO:0000250}.
Subunit: Interacts with LUC7L2 and LUC7L3. Interacts with BRD4 (By similarity). Interacts with U2AF2/U2AF65. {ECO:0000250, ECO:0000269 PubMed:21300889}.
Tissue Specificity: Widely expressed. Expressed in brain, eye, spinal chord, thymus, lung, liver, kidney and intestine. {ECO:0000269 PubMed:14645847, ECO:0000269 PubMed:15345036}.
GO function: histone demethylase activity (H3-R2 specific) (ISS); histone demethylase activity (H4-R3 specific) (ISS); iron ion binding (IEA); peptidyl-lysine 5-dioxygenase activity (ISS); receptor activity (IDA); single-stranded RNA binding (ISS)
GO process: apoptotic cell clearance (IMP); blood vessel development (IMP); cell surface receptor signaling pathway (IDA); erythrocyte development (IMP); heart development (IMP); kidney development (IMP); lung development (IMP); macrophage activation (IMP); mRNA processing (IEA); peptidyl-lysine hydroxylation to 5-hydroxy-L-lysine (ISS); recognition of apoptotic cell (IDA); regulation of mRNA splicing, via spliceosome (IMP); regulation of transcription, DNA-templated (IEA); retina development in camera-type eye (IMP); RNA splicing (IEA); sprouting angiogenesis (IMP); T cell differentiation in thymus (IMP); transcription, DNA-templated (IEA)
GO component: nucleolus (ISS); nucleoplasm (ISS); nucleus (IDA); plasma membrane (IDA)
Domains: JmjC domain